Possible Homo sapiens genes, matched automatically to the figure's text: OSM, LIF, CLC, CNTF, EPO, TPO, TSLP, JAK3, JAK1, JAK2, TYK2, IL19, IL24

Caption: Schematic representation of cytokine and receptor Janus kinase pathway. The four JAKs [JAK1, JAK2, JAK3, and TYK2] are selectively bound to and therefore mediate signalling for various cytokine and hormone receptors. Scheme representing all JAK pathway cytokines and with whom JAKs are associated. TYK2 [shown in dark blue] where there is evidence of its catalytic activity playing an essential role. TYK2 [in light blue] when it plays a scaffolding function. *The cytokine IL-31 does not signal through gp130 because of sharing the subunit [OSMRβ] with OSM, which belongs to the IL-6 receptor family.
Paper: Molecular Structure and Function of Janus Kinases: Implications for the Development of Inhibitors. Alba Garrido-Trigo, et al. J Crohns Colitis. 2020 Aug;14(Suppl 2):S713-S724. PMC7395311, F3
Pathway figure: Cytokine and receptor Janus kinase pathway
